Reaction: NADH + Mycothione = 2 Mycothiol + NAD(+)
Not balanced or not checked.
Compounds:
- NADH (MNXM10; chebi:57945), C21H27N7O14P2, charge -2, SMILES NC(=O)C1=CN([C@@H]2O[C@H](COP(=O)([O-])OP(=O)([O-])OC[C@H]3O[C@@H](N4C=NC5=C4N=CN=C5N)[C@H](O)[C@@H]3O)[C@@H](O)[C@H]2O)C=CC1
- Mycothione (MNXM732151; keggG:G11175)
- Mycothiol (MNXM726900; keggG:G11174)
- NAD(+) (MNXM8; chebi:57540), C21H26N7O14P2, charge -1, SMILES NC(=O)C1=CC=C[N+]([C@@H]2O[C@H](COP(=O)([O-])OP(=O)([O-])OC[C@H]3O[C@@H](N4C=NC5=C4N=CN=C5N)[C@H](O)[C@@H]3O)[C@@H](O)[C@H]2O)=C1

The same reaction in each source database:
- KEGG: 2 Mycothiol + NAD+ <=> Mycothione + NADH + H+

Names: mycothiol:NAD(P)+ oxidoreductase; mycothione reductase
EC numbers: 1.8.1.15 (mycothione reductase)
Source identifiers: KEGG R06289
MetaNetX MNXR149284
